MNXR133036: aldehyde dehydrogenase (NAD(+))

Reaction: NADH (MNXM10) + 4-Methoxy-1-naphtacetate (MNXM166396) = 4-Methoxy-1-naphthaldehyde (MNXM166397) + NAD(+) (MNXM8) + H2O (WATER)
Not balanced or not checked.
EC numbers: 1.2.1.3 (aldehyde dehydrogenase (NAD(+)))

The same reaction in each source database:
- SABIO-RK 6897: NAD+ + H2O + 4-Methoxy-1-naphthaldehyde = NADH + H+ + 4-Methoxy-1-naphtacetate
